tributyrin
Mus musculus, Comparative Toxicogenomics Database, MeSH C005830

Tributyrin results in increased expression of protein:
- Cd86, Il1b (PMID 30503584)

Interactions in context:
- [Fluorescein-5-isothiocyanate co-treated with tributyrin] results in increased secretion of IFNG protein (PMID 36870414)
- [tributyrin co-treated with Fluorescein-5-isothiocyanate] results in increased secretion of IFNG protein (PMID 29198882)
- [Fluorescein-5-isothiocyanate co-treated with tributyrin] results in increased secretion of IL17A protein (PMID 36870414)
- [Fluorescein-5-isothiocyanate co-treated with tributyrin] results in increased secretion of IL4 protein (PMID 36870414)
- [tributyrin co-treated with Fluorescein-5-isothiocyanate] results in increased secretion of IL4 protein (PMID 29198882)

Effects on cell and tissue processes:
- [Fluorescein-5-isothiocyanate co-treated with tributyrin] results in increased dendritic cell migration, in Lymph Nodes (PMID 36870414)
- tributyrin promotes the reaction [Fluorescein-5-isothiocyanate results in increased dendritic cell migration], in Lymph Nodes (PMID 29198882)
- tributyrin results in increased dendritic cell migration, in Skin, Dendritic Cells (PMID 30503584)
- tributyrin results in increased myeloid dendritic cell activation involved in immune response, in Skin, Dendritic Cells (PMID 30503584)
- tributyrin results in increased positive regulation of dendritic cell antigen processing and presentation, in Skin, Dendritic Cells (PMID 30503584)
- [tributyrin results in increased positive regulation of dendritic cell antigen processing and presentation] which results in increased uptake of Fluorescein-5-isothiocyanate, in Skin, Dendritic Cells (PMID 30503584)
- tributyrin results in increased response to xenobiotic stimulus, in Skin, Dendritic Cells (PMID 30503584)
- [tributyrin results in increased response to xenobiotic stimulus] which results in increased susceptibility to Fluorescein-5-isothiocyanate, in Skin, Dendritic Cells (PMID 30503584)
